Target: RNASE6
Organism: Homo sapiens
Identifier: Q93091
Protein name: Ribonuclease K6

Regulation collected from pathway and interaction resources:
1. FOXP3 (Forkhead box protein P3) regulates transcription of RNASE6 [HTRIdb; PMID 20554955]
2. Binding partners, no direction known: ARR3 [HPRD, SPIKE; PMID 16169070]

Intercellular roles and location: ecm, extracellular, intracellular, secreted, secreted enzyme